Caption: Vitamin B6 salvage pathway in E. coli. Biosynthesis of PLP via the DXP-dependent pathway and salvage of B6 vitamers are schematically shown. Pyridoxine 5′-phosphate synthase (PdxJ) catalyzes the condensation of DXP with 3-hydroxy-1-aminoacetone phosphate to form pyridoxine 5′-phosphate (PNP) in de novo synthesis. PLP can be formed from PNP or PMP by pyridoxine/pyridoxamine 5′-phosphate oxidase (PdxH). PdxK can phosphorylate the three B6 vitamers, pyridoxine (PN), pyridoxamine (PM), and pyridoxal (PL), allowing PLP to be salvaged from the environment by the routes depicted. PdxY contributes to the phosphorylation of PL only. In addition, amino acid transaminases convert PMP to PLP and vice versa during their catalytic cycle. Some phosphatases, including YbhA and PhoA, can dephosphorylate PLP. There is currently little information about the bacterial vitamin B6 transporter(s). This study demonstrated that PdxI contributes to PL salvage and catalyzes the irreversible conversion of PL to PN under physiological conditions. Known or identified pathways are shown in solid arrows. Broken arrows indicate unidentified/missing pathways.
Paper: Pyridoxal Reductase, PdxI, Is Critical for Salvage of Pyridoxal in Escherichia coli. Tomokazu Ito, et al. J Bacteriol. 2020 Jun;202(12):e00056-20. PMC7253606, F1
Pathway figure: Vitamin B6 salvage pathway in E
